A lipid-related gene of Macaca mulatta (LIPID MAPS Proteome Database).

KEGG pathways: Inositol phosphate metabolism; Metabolic pathways; Phosphatidylinositol signaling system
GO process: phosphatidylinositol dephosphorylation (IEA); signal transduction (IEA)
GO component: intracellular (IEA)
Domains: Endonuclease/exonuclease/phosphatase; Inositol polyphosphate-related phosphatase; Rho GTPase activation protein; Rho GTPase-activating protein domain

Together, these records describe OCRL, oculocerebrorenal syndrome of Lowe (Macaca mulatta).